iKS1317 (BioModels BIOMD0000001087): Tryptophan metabolism
Organism: an unnamed organism
10 reactions and 17 genes.
The model assigns no subsystems; reactions are grouped by the KEGG pathway of their KEGG reaction, so a group may be only a fragment of its pathway.

1. acetyl-CoA C-acetyltransferase (ACACT1r), EC 2.3.1.9
   2 Acetyl-CoA <-> Acetoacetyl-CoA + Coenzyme A  (cytoplasm)
   Genes: SCE25.20 [SCO3079] or SCD35.09 [SCO4502] or SC8F4.03 [SCO5399] or SC5F2A.14 [SCO6731] or SC6A5.37 [SCO6788]

2. 3-hydroxyacyl-CoA dehydrogenase (acetoacetyl-CoA) (HACD1), EC 1.1.1.35
   Acetoacetyl-CoA + H+ + Nicotinamide adenine dinucleotide - reduced <-> (S)-3-Hydroxybutanoyl-CoA + Nicotinamide adenine dinucleotide  (cytoplasm)
   Genes: SC5F2A.15 [SCO6732]

3. 3-hydroxyacyl-CoA dehydratase (3-hydroxybutanoyl-CoA) (ECOAH1), EC 4.2.1.17
   (S)-3-Hydroxybutanoyl-CoA <-> Crotonoyl-CoA + H2O  (cytoplasm)
   Genes: SC5F2A.15 [SCO6732] or SCD10.16 [SCO4384]

4. 2-Oxoadipate:lipoamde 2-oxidoreductase(decarboxylating and acceptor-succinylating) (2OXOADOX), EC 1.2.4.2, 1.8.1.4, 2.3.1.61
   2-Oxoadipate + Coenzyme A + Nicotinamide adenine dinucleotide -> CO2 + Glutaryl-CoA + Nicotinamide adenine dinucleotide - reduced  (cytoplasm)
   Genes: kgd [SCO5281] and (SCO2181 or SC4B10.24c [SCO7123] or SCO1268) and (SCM1.17c [SCO0884] or SCO2180 or SCK13.11 [SCO4919])

5. 3-Hydroxy-L-kynurenine hydrolase (HKYNH), EC 3.7.1.3
   H2O + 3-Hydroxy-L-kynurenine -> 3-Hydroxyanthranilate + L-Alanine  (cytoplasm)
   Genes: SCH10.23c [SCO3645]

6. L-Tryptophan:oxygen 2,3-oxidoreductase (decyclizing) (TRPO2), EC 1.13.11.11
   O2 + L-Tryptophan -> L-Formylkynurenine  (cytoplasm)
   Genes: SCH10.24c [SCO3646]

7. N-Formyl-L-kynurenine amidohydrolase (FKYNH), EC 3.5.1.9
   L-Formylkynurenine + H2O -> L-Kynurenine + Formate + H+  (cytoplasm)
   Genes: SCH10.22c [SCO3644]

8. kynureninase (KYN), EC 3.7.1.3
   L-Kynurenine + H2O -> L-Alanine + Anthranilate + H+  (cytoplasm)
   Genes: SCH10.23c [SCO3645]

9. L-Formylkynurenine hydrolase (LFORKYNHYD), EC 3.7.1.3
   L-Formylkynurenine + H2O -> L-Alanine + H+ + N-Formylanthranilate  (cytoplasm)
   Genes: SCH10.23c [SCO3645]

10. N-Formylanthranilate amidohydrolase (FANH), EC 3.5.1.9
   H2O + N-Formylanthranilate -> Anthranilate + Formate + H+  (cytoplasm)
   Genes: SCH10.22c [SCO3644]

Genes: SCE25.20, SCD35.09, SC8F4.03, SC5F2A.14, SC6A5.37, SC5F2A.15, kgd, SCO2181, SC4B10.24c, SCO1268, SCM1.17c, SCO2180, SCK13.11, SCD10.16, SCH10.22c, SCH10.23c, SCH10.24c